CAP(C)-CAP(E) complex
Homo sapiens, CORUM

CAP(C)-CAP(E) complex is required for mitotic chromosome condensation.

Synonyms: SMC2-SMC4 complex
Functions: mitotic cell cycle; M phase; nucleus; chromosome condensation
Purification: anti bait coimmunoprecipitation
Reference: PMID 9789013

Subunits (2):
- SMC2 (structural maintenance of chromosomes 2): Structural maintenance of chromosomes protein 2
- SMC4 (structural maintenance of chromosomes 4): Structural maintenance of chromosomes protein 4
